Organism: Homo sapiens
EC: 1.1.3.15
Location: Peroxisome
General function: Involved in FMN binding
Specific function: Catalyzes the oxidation of L-alpha-hydroxy acids as well as, more slowly, that of L-alpha-amino acids.
Domains: FMN_dh (PF01070)

Reactions:
(S)-2-hydroxy acid + Oxygen = 2-oxo acid + Hydrogen peroxide (experimental data)
reaction R00475 (experimental data)

Pathways:
Glyoxylate and dicarboxylate metabolism (map00630); Peroxisome (map04146)

Associated metabolites:
Flavin mononucleotide (PMID 10592235); Glyoxylic acid; Glycolic acid; Oxygen; Hydrogen peroxide

Gene Ontology:
Biological process: fatty acid oxidation; protein homooligomerization; mandelate metabolic process
Cellular component: mitochondrion; peroxisome
Function: oxidoreductase activity; binding; nucleotide binding; catalytic activity; fmn binding
Molecular function: very-long-chain-(S)-2-hydroxy-acid oxidase activity; FMN binding; long-chain-(S)-2-hydroxy-long-chain-acid oxidase activity; medium-chain-(S)-2-hydroxy-acid oxidase activity
Process: metabolic process; oxidation reduction

References:
PMID 15489334, PMID 16710414, PMID 10777549

Protein: Hydroxyacid oxidase 2 (gene HAO2, UniProt Q9NYQ3, HMDBP00788, locus 1p13.3-p13.1); also called (S)-2-hydroxy-acid oxidase, peroxisomal, Cell growth-inhibiting gene 16 protein, HAOX2, Long chain alpha-hydroxy acid oxidase, Long-chain L-2-hydroxy acid oxidase